Organism: Homo sapiens

Regulation collected from pathway and interaction resources:
FOXP3 (Forkhead box protein P3) regulates transcription of [this gene product] [HTRIdb; PMID 20554955]

Intercellular roles and location: intracellular, transmembrane, transmembrane predicted

Target: WDR83OS
Identifier: Q9Y284
Protein name: PAT complex subunit Asterix